ModelSEED model template for microbial. Each reaction is followed by the functional roles that bring it into a model.

ThiF-Proteins + ThiS-ThiI-disulfides <=> Sulfur-Carrier-Proteins-ThiI + ThiS-ThiF-disulfides (rxn25840; gapfilling)
H+ + 7alpha,12alpha-Dihydroxy-5beta-cholestan-3-one + NADH-P-OR-NOP <=> 3alpha,7alpha,12alpha-Trihydroxycoprostane + NAD-P-OR-NOP (rxn25841; gapfilling)
S-Adenosyl-L-methionine + 3',4',5,6-Tetrahydroxy-3,7-dimethoxyflavone <=> S-Adenosyl-homocysteine + H+ + Chrysosplenol C (rxn25854; gapfilling)
NADH + H+ + 4-Vinylphenol => NAD + p-Ethylphenol (rxn25876; gapfilling)
H+ + GDP-D-mannuronate <=> GDP-guluronate (rxn25877; gapfilling)
H+ + 7alpha-Hydroxy-5beta-cholestan-3-one + NADH-P-OR-NOP <=> 5beta-Cholestane-3alpha,7alpha-diol + NAD-P-OR-NOP (rxn25879; gapfilling)
(25S)-3alpha,7alpha-Dihydroxy-5beta-cholestanoyl-CoA + Acceptor <=> (24E)-3alpha,7alpha-dihydroxy-5beta-cholest-24-enoyl-CoA + Donor-H2 (rxn25883; gapfilling)
NADH + O2 + H+ + 1,3-Dichlorobenzene => NAD + 1,3-dichlorobenzene dihydrodiol (rxn25893; gapfilling)
NAD + 1,3-dichlorobenzene dihydrodiol => NADH + H+ + 3,5-Dichlorocatechol (rxn25894; gapfilling)
H+ + 2-Chloro-cis,cis-muconate <=> (+)-2-chloromuconolactone (rxn25895; gapfilling)
H+ + 2-Chloro-cis,cis-muconate => (+)-5-chloromuconolactone (rxn25898; gapfilling)
2-Chloro-5-oxo-2,5-dihydrofuran-2-acetate <=> CO2 + Cl- + Protoanemonin (rxn25899; gapfilling)
NADH + O2 + H+ + 1,2,4,5-tetrachlorobenzene => NAD + 1,2,4,5-tetrachlorobenzene dihydrodiol (rxn25904; gapfilling)
NADH + O2 + H+ + o-Dichlorobenzene => NAD + 1,2-dichlorobenzene dihydrodiol (rxn25906; gapfilling)
NADH + O2 + H+ + 1,2,3-Trichlorobenzene => NAD + 1,2,3-trichlorobenzene dihydrodiol (rxn25908; gapfilling)
NADH + 2,5-Dichloro-4-oxohex-2-enedioate <=> NAD + Cl- + 5-chloromaleylacetate (rxn25914; gapfilling)
O2 + 3-chloro-5-methylcatechol => 2 H+ + 2-chloro-4-methyl-cis,cis-muconate (rxn25916; gapfilling)
NADH + O2 + H+ + 1-chloro-3-methylbenzene => NAD + 5-chloro-3-methyl benzene dihydrodiol (rxn25925; gapfilling)
NADH + O2 + H+ + 1-chloro-3-methylbenzene => H2O + NAD + 3-chlorobenzyl alcohol (rxn25927; gapfilling)
NADH + O2 + 2 H+ + 4-chlorosalicylate => H2O + NAD + CO2 + 4-Chlorocatechol (rxn25932; gapfilling)
H2O + 2-Chloro-5-oxo-2,5-dihydrofuran-2-acetate <=> 2 H+ + Cl- + Maleylacetate (rxn25933; gapfilling)
NADH + O2 + 2 H+ + 5-chlorosalicylate => H2O + NAD + CO2 + 4-Chlorocatechol (rxn25934; gapfilling)
H2O + Protein-Phosphoserines <=> Phosphate + Protein-L-serines (rxn25937; gapfilling)
H2O + Protein-Phosphothreonines <=> Phosphate + Proteins-L-Threonines (rxn25938; gapfilling)
O2 + Alditols <=> H2O2 + Aldoses (rxn25940; gapfilling)
H2O + Thioglucosides <=> Sugar + Thiols (rxn25945; gapfilling)
3-Isopropenyl-4H-hexano-lactones => H+ + 3-Isopropenyl-6-oxoheptanoates (rxn25949; gapfilling)
H2O + 7-isopropyl-4-methyloxepan-2-ones => H+ + 6-Hydroxy-37-dimethyloctanoate (rxn25959; gapfilling)
H2O => beta-D-Fructose (rxn25960; gapfilling)
Lactoyl-CoAs <=> H2O + Acrylyl-CoA (rxn25961; gapfilling)
H2O + N-Acetylneuraminate 9-phosphate <=> Phosphate + Neu5Ac (rxn25963; gapfilling)
H2O + H+ + tRNA-Arg-adenosine34 <=> NH3 + tRNA-Arg-inosine34 (rxn25976; gapfilling)
NAD + Pyruvate-dehydrogenase-dihydrolipoate <=> NADH + H+ + Pyruvate-dehydrogenase-lipoate (rxn25977; gapfilling)
S-Adenosyl-L-methionine + Protein-L-glutamine <=> S-Adenosyl-homocysteine + H+ + Protein-N5-methyl-L-glutamine (rxn25984; gapfilling)
H2O + Bis-4-nitrophenyl phosphate => H+ + PNP + 4-Nitrophenyl phosphate (rxn25985; gapfilling)
All-tRNAs <=> tRNA-Dihydrouridines (rxn25986; gapfilling)
7-Aminomethyl-7-carbaguanine + Guanine34-in-tRNA-with-GUN-anticodon <=> Guanine + tRNA-with-7-aminomethyl-7-deazaguanine (rxn25987; gapfilling)
H2O + DNA containing a base with lesion <=> base with lesion + DNA-containing-abasic-Sites (rxn25993; gapfilling)
NADPH + H+ + ethyl-2-methylacetoacetate <=> NADP + ethyl-(2R)-methyl-(3S)-hydroxybutanoate (rxn25994; gapfilling)
ATP + 2 H+ + TusE-S-sulfanylcysteine + tRNA-uridine34 <=> PPi + AMP + TusE-L-cysteine + tRNA-2-thiouridine34 (rxn26002; gapfilling)
2 H2O + CoA + 2-[(1R,6S)-1,6-dihydroxycyclohexa-2,4-dien-1-yl]acetyl-coA => Acetyl-CoA + 3 H+ + (3S)-3-Hydroxyadipyl-CoA (rxn26003; gapfilling)
AP site on DNA created by glycosylase in repair process <=> AP site removed from DNA (rxn26014; gapfilling)
DNA-with-Uracils <=> Uracil + AP-Site-Created (rxn26015; gapfilling)
Damaged-DNA-Pyrimidine <=> DNA-containing-a-Apyrimidinic-Sites (rxn26016; gapfilling)
Damaged-DNA <=> AP-Site-Created (rxn26017; gapfilling)
DNA-with-Holiday-Junctions <=> DNA-Segment-Placeholder (rxn26018; gapfilling)
Double-Stranded-DNAs <=> 5-phosphooligonucleotides (rxn26019; gapfilling)
Unstable-RecA-Filament-DNA-Complex <=> Stabilized-RecA-Filament-DNA-Complex (rxn26020; gapfilling)
DNA with lesion <=> DNA without lesion (rxn26022; gapfilling)
DNA with lesion <=> DNA with lesion resolved through Rec-mediated pathway (rxn26023; gapfilling)
a mismatched DNA base pair <=> a properly matched DNA base pair (rxn26024; gapfilling)
DNA-With-G-A-Mismatch <=> DNA-With-Mismatched-Adenine (rxn26025; gapfilling)
H2O + 5-phenylhydantoin <=> H+ + corresponding carbamoyl amino acid (rxn26028; gapfilling)
H2O + 3-Sulfinoalanine <=> L-Alanine + Sulfite (rxn26029; gapfilling)
DNA-With-Recognition-Site <=> Cleaved-DNA (rxn26031; gapfilling)
DNA-With-Recognition-Site <=> DNA-Cleaved-Recognition-Site (rxn26032; gapfilling)
NADH + Ox-Hybrid-Cluster-Proteins <=> NAD + Red-Hybrid-Cluster-Proteins (rxn26036; gapfilling)
H2O + CPD-12991 <=> Aspartate + Amino-Acids-20 (rxn26043; gapfilling)
Formate + H+ + Acceptor <=> CO2 + Donor-H2 (rxn26046; gapfilling)
H2O + a-precursor-of-large-subunit-of-hydrogen <=> C-terminal-32-aminoacid-Peptides + Precursor-of-hydrogenase-3 (rxn26047; gapfilling)
O2 + Chromium (VI) + 2 NADH-P-OR-NOP <=> H2O2 + Chromium (III) + 2 NAD-P-OR-NOP (rxn26048; gapfilling)
H2O + peptidoglycan D-alanyl-DAP crosslink <=> peptidoglycan tetrapeptide, glycan chain 1 + peptidoglycan tetrapeptide, glycan chain 2 (rxn26052; gapfilling)
H2O + GMP-N-epsilon-(N-alpha-acetyl lysine methyl ester) 5'-phosphoramidate => GMP + N-alpha-acetyl lysine methyl ester (rxn26070; gapfilling)
ATP + Supercoiled-Duplex-DNAs <=> ADP + Phosphate + Single-Stranded-DNAs (rxn26076; gapfilling)
H2O + NADH => AMP + 2 H+ + NMNH (rxn26081; gapfilling)
Double-Stranded-DNAs <=> 5-Phosphomononucleotides + Single-Stranded-DNAs (rxn26089; gapfilling)
N-ethylsuccinimide => 2 H+ + N-Ethylmaleimide (rxn26099; gapfilling)
IS30-Insertion-Sequences <=> IS30-with-Integrated-Transposon (rxn26122; gapfilling)
S-Adenosyl-L-methionine + tRNA-containing-5-CarbMeAminome-2-ThioU <=> S-Adenosyl-homocysteine + tRNA-Containing-5MeAminoMe-2-ThioU (rxn26124; gapfilling)
H2O + DNA-with-Alkylated-Adenines <=> 3-Methyladenine + DNA-containing-a-Purinic-Sites (rxn26131; gapfilling)
CPD0-1174 <=> CPD0-1175 + CPD0-1176 (rxn26132; gapfilling)
2 H2O + NH3 + 6 Cytochromes-C552-Ox <=> 7 H+ + Nitrite + 6 Cytochromes-C552-Red (rxn26137; gapfilling)
2 ATP + H+ => PPi + AppppA (rxn26140; gapfilling)
ATP + ADP + H+ => PPi + ApppA (rxn26142; gapfilling)
H2O + GlcNAc-1,6-anhMurNAc-L-Ala-gamma-D-Glu-DAP-D-Ala <=> N-acetyl-beta-D-glucosamine(anhydrous)-N-acetylmuramate + L-Ala-gamma-D-Glu-DAP-D-Ala (rxn26147; gapfilling)
H2O + chitobiose-6-phosphate => N-Acetyl-D-glucosamine 6-phosphate + N-Acetyl-beta-D-glucosamine (rxn26152; gapfilling)
L-idarate <=> Glucarate (rxn26300; gapfilling)
alpha-L-fucopyranose <=> beta-L-fucopyranose (rxn26305; gapfilling)
S-Adenosyl-L-methionine + rRNA-Holder <=> S-Adenosyl-homocysteine + N2-Methyladenine-containing-rRNAs (rxn26309; gapfilling)
O2 + (S)-2-Hydroxyglutarate => 2-Oxoglutarate + H2O2 (rxn26313; gapfilling)
2 NADH + 2 H+ + Methyl red => 2 NAD + Anthranilate + p-Amino-N,N-dimethylaniline (rxn26314; gapfilling)
NADP + methyl-1,4-benzoquinol => NADPH + 3 H+ + methyl-1,4-benzoquinone (rxn26316; gapfilling)
2-trans,5-cis-tetradecadienoyl-CoA <=> 3,5-tetradecadienoyl-CoA (rxn26330; gapfilling)
H2O + 2-trans,5-cis-tetradecadienoyl-CoA <=> 3-hydroxy-5-cis-tetradecenoyl-CoA (rxn26331; gapfilling)
H2O + Nigerose => 2 alpha-D-Glucose (rxn26332; gapfilling)
S-Adenosyl-L-methionine + Nonmethylated-Ribosomal-Protein-L11s <=> S-Adenosyl-homocysteine + Methylated-Ribosomal-Protein-L11s (rxn26344; gapfilling)
Pre-crRNAs <=> crRNAs (rxn26346; gapfilling)
S-Adenosyl-L-methionine + rRNA-Holder <=> S-Adenosyl-homocysteine + N6N6-Dimethyladenine-Containing-rRNAs (rxn26347; gapfilling)
H2O + NAD + 3-Hydroxypropanal <=> NADH + 2 H+ + Hydracrylic acid (rxn26348; gapfilling)
ATP + 4-5-dihydroxy-2-3-pentanedione => ADP + H+ + 4-hydroxy-2,3-pentanedione-5-phosphate (rxn26350; gapfilling)
ADP + Phosphate + Malonyl-CoA => ATP + 2 H+ + H2CO3 + Pimeloyl-CoA (rxn26353; gapfilling)
H2O + mRNAs <=> PPi + mRNAs-with-5-monophosphate (rxn26354; gapfilling)
2 GSH + 2-hydroxyethyldisulfide <=> Oxidized glutathione + 2 Thioglycol (rxn26362; gapfilling)
NADP + H4-MPt <=> NADPH + H+ + 7,8-dihydromonapterin (rxn26379; gapfilling)
H2O + Guanosine 5'-triphosphate,3'-diphosphate => PPi + GTP + H+ (rxn26396; gapfilling)
(nothing) <=> CPD0-2351 (rxn26399; gapfilling)
(nothing) <=> CPD0-2352 (rxn26408; gapfilling)
NADPH + H+ + 3-Hydroxypropanal <=> NADP + 1,3-Propanediol (rxn26410; gapfilling)
2 H2O + NADP + 2-Oxepin-2(3H)-ylideneacetyl-CoA => NADPH + 2 H+ + 3-Oxo-5,6-dehydrosuberyl-CoA (rxn26414; gapfilling)
S-Adenosyl-L-methionine + 16S-rRNA-guanine-966 <=> S-Adenosyl-homocysteine + H+ + 16S-rRNA-N2-methylguanine966 (rxn26415; gapfilling)
RNASE-E-MRNA-PROCESSING-SUBSTRATE <=> RNASE-E-PROCESSING-PRODUCT-MRNA + ssRNAs (rxn26416; gapfilling)
9S-RRNA <=> 5S-rRNAs + 2 ssRNAs (rxn26418; gapfilling)
RNASE-G-DEGRADATION-SUBSTRATE-MRNA <=> 2 ssRNAs (rxn26420; gapfilling)
RNASE-II-POLY-A-SUBSTRATE-MRNA <=> AMP + RNASE-II-SUBSTRATE-WITH-NO-POLY-A-TAIL (rxn26421; gapfilling)
MUTATED-TRNA <=> Nucleoside-Monophosphates (rxn26422; gapfilling)
23S-rRNAs <=> 2 ssRNAs (rxn26423; gapfilling)
rRNA-Holder <=> 2 ssRNAs (rxn26425; gapfilling)
YHAV-DEGRADATION-SUBSTRATE-MRNA <=> 2 ssRNAs (rxn26427; gapfilling)
YHAV-DEGRADATION-SUBSTRATE-RRNA <=> 2 ssRNAs (rxn26428; gapfilling)
GSH + bromoacetate <=> H+ + HBr + 2-S-Glutathionyl acetate (rxn26429; gapfilling)
H2O + 3-Phosphonooxypyruvate <=> Phosphate + Hydroxypyruvate (rxn26434; gapfilling)
4-Hydroxy-L-threonine <=> Glycine + Glycolaldehyde (rxn26435; gapfilling)
ATP + 4-Hydroxy-L-threonine => ADP + H+ + 4-(Phosphonooxy)-L-threonine (rxn26436; gapfilling)
S-Adenosyl-L-methionine + 2 H+ + 6-Carboxy-5,6,7,8-tetrahydropterin => NH3 + L-Methionine + 5'-Deoxyadenosine + 7-Carboxy-7-carbaguanine (rxn26438; gapfilling)
S-Adenosyl-L-methionine + TeO2 => S-Adenosyl-homocysteine + methylated tellurite (rxn26439; gapfilling)
H2O + 2 H+ + 2-oxoadenine => NH3 + XAN (rxn26446; gapfilling)
3,4,4-trihydroxy-2-pentanone-5-phosphate => H2O + 4-hydroxy-2,3-pentanedione-5-phosphate (rxn26448; gapfilling)
S-Adenosyl-L-methionine + 16S-rRNA-guanine1516 <=> S-Adenosyl-homocysteine + H+ + 16S-rRNA-N2methylguanine1516 (rxn26455; gapfilling)
S-Adenosyl-L-methionine + H+ + PRPn <=> L-Methionine + Methane + 5'-Deoxyadenosine + 5-phospho-alpha-D-ribosyl 1,2-cyclic phosphate (rxn26459; gapfilling)
H+ + ferric 2,3-dihydroxybenzoylserine => H2O + ferric enterobactin (rxn26460; gapfilling)
H+ + Mercaptopyruvate <=> Pyruvate + H2S (rxn26463; gapfilling)
S-Adenosyl-L-methionine + 23S-rRNA-guanine-2069 <=> S-Adenosyl-homocysteine + 23S-rRNA-N7-methylguanine-2069 (rxn26465; gapfilling)
H2O + 2-Hydroxy-dATP <=> PPi + H+ + 2-hydroxydeoxyadenosine 5'-monophosphate (rxn26469; gapfilling)
UDP + Reduced-NrdH-Proteins => H2O + dUDP + Oxidized-NrdH-Proteins (rxn26470; gapfilling)
ADP + Reduced-NrdH-Proteins => H2O + dADP + Oxidized-NrdH-Proteins (rxn26475; gapfilling)
GDP + Reduced-NrdH-Proteins => H2O + dGDP + Oxidized-NrdH-Proteins (rxn26476; gapfilling)
CoA => 3-Hydroxybutanoyl-CoA (rxn26488; gapfilling)
(S)-DNPA + Donor-H2 <=> 5-Deoxodihydrokalafungin + Acceptor (rxn26495; gapfilling)
2 Dihydrokalafungin => 2 H+ + actinorhodin intermediate (rxn26496; gapfilling)
H2O + MSmB <=> H+ + 1-O-(2-Amino-2-deoxy-alpha-D-glucopyranosyl)-1D-myo-inositol + AcCySR (rxn26582; gapfilling)
H+ + 2-carboxyl-cerotoyl-CoA => CO2 + cerotoyl-CoA (rxn26656; gapfilling)
Phytoceramides <=> Alpha-hydroxyphytoceramides (rxn26740; gapfilling)
NADPH + O2 + H+ + 3-Hexaprenyl-4-hydroxybenzoate => H2O + NADP + 3-Hexaprenyl-4,5-dihydroxybenzoate (rxn26747; gapfilling)
O2 + trans-ABA alcohol + NAD-P-OR-NOP <=> H2O + 2-trans-ABA + NADH-P-OR-NOP (rxn26769; gapfilling)
Phosphate + GDP-L-gulose => GDP + H+ + L-Gulose 1-phosphate (rxn26774; gapfilling)
4-(3-pyridyl)-4-oxobutyramide => 3-Succinoylpyridine (rxn26781; gapfilling)
NADPH + O2 + H+ + 24,25-Dihydrolanosterol => H2O + NADP + 4,4-dimethyl-14alpha-hydroxymethyl-5alpha-cholesta-8-en-3beta-ol (rxn26782; gapfilling)
gamma-Hydroxy-3-pyridinebutanoate => 2 H+ + 3-Succinoylpyridine (rxn26790; gapfilling)
H2O + 4-(3-pyridyl)-3-butenoate => gamma-Hydroxy-3-pyridinebutanoate (rxn26791; gapfilling)
2'-hydroxynicotine => 1-butanone, 4-(methylamino)-1-(3-pyridinyl)- (rxn26796; gapfilling)
4-(3-pyridyl)-4-oxo-N-methylbutyramide => 3-Succinoylpyridine (rxn26821; gapfilling)
R,R-threo-hydrobupropion => 2 H+ + Bupropion (rxn26842; gapfilling)
R,S-hydrobupropion => 2 H+ + Bupropion (rxn26843; gapfilling)
Glycine + 3-chlorobenzoate <=> H2O + m-chlorohippurate (rxn26845; gapfilling)
NADPH + O2 + H+ + Lanosterol => H2O + NADP + 4,4-dimethyl-14alpha-hydroxymethyl-5alpha-cholesta-8,24-dien-3beta-ol (rxn26892; gapfilling)
O2 + H+ + 14-Demethyllanosterol + NADH-P-OR-NOP <=> H2O + 4alpha-hydroxymethyl-4beta-methyl-5alpha-cholesta-8,24-dien-3beta-ol + NAD-P-OR-NOP (rxn26899; gapfilling)
NADPH + O2 + H+ + 14-Demethyllanosterol => H2O + NADP + 4alpha-hydroxymethyl-4beta-methyl-5alpha-cholesta-8,24-dien-3beta-ol (rxn26900; gapfilling)
H2O + inactive simvastatin => H+ + active simvastatin (rxn26968; gapfilling)
2 ATP + ERK <=> 2 ADP + Phospho-ERK (rxn26991; gapfilling)
2 ATP + MAP-kinase-MEK <=> 2 ADP + Phospho-MEK (rxn26992; gapfilling)
Phosphate + GDP-L-galactose => GDP + H+ + alpha-L-galactose-1-phosphate (rxn27009; conditional)
O2 + 2 H+ + Glucoerucin <=> H2O + Glucoraphanin (rxn27060; gapfilling)
4-methoxy-3-indolylmethyl glucosinolate aglycone <=> Sulfate + 4-methoxy-3-indolylmethylisothiocyanate (rxn27084; gapfilling)
H2O + S-Alkyl-L-Cysteines <=> NH3 + Pyruvate + Alkyl-Thiols (rxn27095; gapfilling)
Thioglycolate + 3-Chloro-D-alanine <=> H+ + Cl- + (L)-2-Amino-3-(carboxymethylthio)propionic acid (rxn27096; gapfilling)
H2O + N-ACETYL-O-ACETYLNEURAMINATE => Acetate + H+ + Neu5Ac (rxn27203; gapfilling)
O2 + 2 H+ + Reduced-ferredoxins + Steroids <=> H2O + 11-Beta-Hydroxysteroids1 + Oxidized-ferredoxins (rxn27214; gapfilling)
O2 + Donor-H2 + Steroids <=> H2O + 17-Alpha-Hydroxysteroids + Acceptor (rxn27215; gapfilling)
O2 + Donor-H2 + Steroids <=> H2O + 21-Hydroxysteroids + Acceptor (rxn27216; gapfilling)
O2 + Pregna-4,9(11)-diene-3,20-dione + Donor-H2 <=> H2O + 9,11alpha-Epoxypregn-4-ene-3,20-dione + Acceptor (rxn27217; gapfilling)
H2O + 3-beta-hydroxyandrost-5-en-17-one 3-sulfate => Sulfate + H+ + DHA (rxn27223; gapfilling)
2-Phenyloxirane => alpha-Tolualdehyde (rxn27225; gapfilling)
Succinate + Acceptor <=> Fumarate + Donor-H2 (rxn27226; gapfilling)
TCE + Donor-H2 <=> H+ + Cl- + cis-1,2-Dichloroethene + Acceptor (rxn27278; gapfilling)
CDPglycerol + N-Acetyl-beta-D-mannosaminyl-1,4-N-acetyl-D- glucosaminyldiphosphoundecaprenol => CMP + H+ + prenyl-P-P-GlcNAc-ManNAc-P-Gro (rxn27283; gapfilling)
O2 + 2 Sulfhydryls <=> H2O2 + R'C(R)S-S(R)CR' (rxn27313; gapfilling)
S-Adenosyl-L-methionine + Thiopurines <=> S-Adenosyl-homocysteine + H+ + Thiopurine-Methylethers (rxn27317; gapfilling)
Donor-H2 + tetrahydrothiophene 1-oxide <=> H2O + Acceptor + tetrahydrothiophene (rxn27325; gapfilling)
S-Adenosyl-L-methionine + Guanine46-in-tRNA <=> S-Adenosyl-homocysteine + tRNA-Containing-N7-Methylguanine-46 (rxn27389; gapfilling)
tRNA-uridine-38-40 <=> tRNA-pseudouridine-38-40 (rxn27390; gapfilling)
S-Adenosyl-L-methionine + tRNA-with-uridine-54 <=> S-Adenosyl-homocysteine + H+ + tRNA-containing-5Me-uridine54 (rxn27392; gapfilling)
ATP + Tropomyocins <=> ADP + Phosphotropomyocins (rxn27393; gapfilling)
H2O + D-Glucurono-6,2-lactone <=> H+ + GLUCURONATE (rxn27435; gapfilling)
ATP + L-Valine + VAL-tRNAs <=> PPi + AMP + H+ + Charged-VAL-tRNAs (rxn27438; gapfilling)
H2O + D-Xylono-1,4-lactone <=> H+ + D-xylonate (rxn27447; gapfilling)
NADPH + S-Adenosyl-L-methionine <=> NADP + S-Adenosyl-homocysteine + METHIONINE-SYNTHASE-METHYLCOBALAMIN + Methionine-synthase-cob-II-alamins (rxn27501; gapfilling)
S-Adenosyl-L-methionine + DNA-Cytosines <=> S-Adenosyl-homocysteine + DNA-5-Methyl-Cytosines (rxn27504; gapfilling)
ATP + Myosin-heavy-chains <=> ADP + Myosin heavy-chain phosphate + Myosin-heavy-chain-phosphates (rxn27528; gapfilling)
H2O + PAP => Phosphate + AMP + 4 H+ (rxn27537; gapfilling)
RNASE-II-DEGRADATION-SUBSTRATE-MRNA <=> NUC-5-PHOSPHATE (rxn27550; gapfilling)
Peptides-with-Leader-Sequence <=> Leader-Sequences (rxn27560; gapfilling)
H2O + 1-4-alpha-D-Glucan <=> Maltopentaose (rxn27704; gapfilling)
H2O + N-Substituted-Aminoacyl-tRNA <=> N-Substituted-Amino-Acids + Some-tRNA (rxn27707; gapfilling)
H2O + TAP-GLN <=> NH3 + TAP-GLU (rxn27755; gapfilling)
H2O + TAR-GLN <=> NH3 + TAR-GLU (rxn27756; gapfilling)
H2O + TRG-GLN <=> NH3 + TRG-GLU (rxn27757; gapfilling)
H2O + TSR-GLN <=> NH3 + TSR-GLU (rxn27758; gapfilling)
di-trans,poly-cis-decaprenyl diphosphate + IPP => PPi + 3 H+ + di-trans,poly-cis-undecaprenyl diphosphate (rxn27783; gapfilling)
DSBD-MONOMER + DSBGOXI-MONOMER <=> DSBDOXI-MONOMER + DSBG-MONOMER (rxn27837; gapfilling)
DSBCOX-MONOMER + DSBD-MONOMER <=> DSBC-MONOMER + DSBDOXI-MONOMER (rxn27838; gapfilling)
CoA + ENTF-MONOMER <=> Adenosine 3-5-bisphosphate + ENTF-PANT (rxn27847; gapfilling)
NADPH + O2 + Flavonoids <=> H2O + NADP + 3-Hydroxy-Flavonoids (rxn27857; gapfilling)
CO2 + Menaquinol 8 => Formate + H+ + MK-8 (rxn27862; gapfilling)
2 H+ + 1-4-alpha-D-Glucan <=> 6-alpha-D--1-4-alpha-D-Glucano--Glucan (rxn27910; gapfilling)
H2O + 7-METHYLGUANOSINE-ETCETERA-POLYNUCLEOTID <=> 7-Methylguanosine 5'-phosphate + Polynucleotide-Holder (rxn27975; gapfilling)
4 ATP + 2 Phosphorylases-b <=> 4 ADP + Phosphorylases-a (rxn28079; gapfilling)
bio-5'-AMP + BIOTINLIG-MONOMER <=> MONOMER-48 (rxn28123; gapfilling)
ADP + Phosphate + Glycine + Donor-H2 <=> H2O + ATP + NH3 + Acetate + Acceptor (rxn28124; gapfilling)
S-Adenosyl-L-methionine + General-rRNA-Substrates + rRNAs <=> S-Adenosyl-homocysteine + N6-Methyladenine-containing-rRNAs (rxn28147; gapfilling)
NAD + H+ + Reduced-Rubredoxins <=> NADH + Oxidized-Rubredoxins (rxn28150; gapfilling)
7 H+ + Nitrite + 6 Reduced-ferredoxins => 2 H2O + NH3 + 5 Oxidized-ferredoxins (rxn28197; gapfilling)
H2O + dihomo gamma-linolenoyl-CoA => CoA + H+ + 8,11,14-Icosatrienoate (rxn28222; gapfilling)
campest-5-en-3-one <=> Campest-4-en-3-one (rxn28280; gapfilling)
7,2'-dihydroxy-4'-methoxy-isoflavanol carbocation intermediate 1 => H+ + DMI (rxn28288; gapfilling)
7,2'-dihydroxy-4'-methoxy-isoflavanol-quinonemethide-intermediate-1 => H+ + DMI (rxn28291; gapfilling)
POLY-GLUCOSYLATED-GLYCOGENINS <=> 6-alpha-D--1-4-alpha-D-Glucano--Glucan (rxn28348; gapfilling)
3-HYDROXYACYL-COA <=> H2O + TRANS-D2-ENOYL-COA (rxn28355; gapfilling)
1,6,7-trihydroxy-2-methylanthraquinone => 1,6,7,8-tetrahydroxy-2-methylanthraquinone (rxn28425; gapfilling)
5-hydroxy-1,2,3,4-tetramethoxyanthraquinone => 1,7-dihydroxy-5,6,8-trimethoxyanthraquinone (rxn28431; gapfilling)
1,7-dihydroxy-6-methoxy-2-methylanthraquinone => 1,6,7-trihydroxy-2-methylanthraquinone (rxn28432; gapfilling)
1,7-dihydroxy-6,8-dimethoxy-2-methylanthraquinone => 1,7,8-trihydroxy-6-methoxy-2-methylanthraquinone (rxn28434; gapfilling)
1,7-dihydroxy-6,8-dimethoxy-2-methylanthraquinone => 1,4,7-trihydroxy-6,8-dimethoxy-2methylanthraquinone (rxn28435; gapfilling)
1,4-dihydroxy-6,7,8-trimethoxy-2-methylanthraquinone => 1,4,7-trihydroxy-6,8-dimethoxy-2methylanthraquinone (rxn28436; gapfilling)
1,4-dihydroxy-6,7,8-trimethoxy-2-methylanthraquinone => 1,4,5-trihydroxy-6,7,8-trimethoxy-2-methylanthraquinone (rxn28437; gapfilling)
1,7-dihydroxy-6,8-dimethoxy-2-methylanthraquinone <=> 2,8-dihydroxy-1,3-dimethoxyanthraquinone (rxn28441; gapfilling)
(E)-gamma-Bisabolene => (-)-curcuquinone (rxn28448; gapfilling)
(2S,5R,6R,11S)-11-hydroxy-2-(2-hydroxypropan-2-yl)-5,9-dimethyl-1-oxaspiro[5.5]undec-9-en-8-one => 2 H+ + (2S,5R)-2-(2-hydroxypropan-2-yl)-5,9-dimethyl-1-oxaspiro[5.5]undec-8-ene-7,10-dione (rxn28453; gapfilling)
(E)-gamma-Bisabolene => 2,2,6,9-tetramethyl-3,6-dihydro-2H-1-benzoxocine-3,8-diol (rxn28454; gapfilling)
8-hydroxyfuranocoumarin <=> 5,8-dihydroxypsoralen (rxn28478; gapfilling)
8-methoxyfuranocoumarin => 5-Hydroxyxanthotoxin (rxn28480; gapfilling)
PPi + AMP + IBA-CoA => ATP + CoA + 4 H+ + Indolebutyric acid (rxn28496; gapfilling)
E2P-MONOMER + LIPOYL-ACP <=> ACP + ACEF-LIPOATE (rxn28545; gapfilling)
NAD + Dihydrolipoate <=> NADH + H+ + (R)-Lipoic acid (rxn28546; gapfilling)
E2O-MONOMER + LIPOYL-ACP <=> ACP + SUCB-LIPOATE (rxn28555; gapfilling)
Glycine + EG11149-MONOMER <=> MONOMER0-941 (rxn28563; gapfilling)
H2O + UDP-N-acetylmuramoyl-L-Ala-D-gamma-Glu-6-carboxy-L-Lys-D-Ala <=> L-Alanine + UDP-N-acetylmuramoyl-L-alanyl-D-gamma-glutamyl-meso-2-6-diaminopimelate (rxn28612; gapfilling)
S-Adenosyl-L-methionine + PD04032 <=> MONOMER0-157 (rxn28628; gapfilling)
Na+ + PD00474 <=> MONOMER0-46 (rxn28629; gapfilling)
Dihydro-3-coumaric acid + G6201-MONOMER <=> MONOMER0-1441 (rxn28631; gapfilling)
ATP + PD03831 <=> MONOMER0-160 (rxn28639; gapfilling)
PC00003 + alpha-L-arabinopyranose <=> CPLX-172 (rxn28641; gapfilling)
O-Acetyl-L-serine + PC00040 <=> CPLX0-2781 (rxn28644; gapfilling)
MALK-MONOMER + PD00237 <=> MONOMER0-1761 (rxn28645; gapfilling)
Ni2+ + EG11519-MONOMER <=> MONOMER0-1781 (rxn28647; gapfilling)
MONOMER0-1641 + TORR-CPLX <=> CPLX0-2821 (rxn28651; gapfilling)
Phosphate + EG12121-MONOMER <=> RSSB-P (rxn28653; gapfilling)
Phenylpropanoate + G7331-MONOMER <=> MONOMER0-2081 (rxn28654; gapfilling)
L-Ascorbate 6-phosphate + G7854-MONOMER <=> MONOMER0-2162 (rxn28656; gapfilling)
Formate + PD02936 <=> MONOMER0-183 (rxn28657; gapfilling)
D-Allose + G7821-MONOMER <=> MONOMER0-2482 (rxn28664; gapfilling)
H2O + 1-4-alpha-D-Glucan <=> Maltohexaose (rxn28669; gapfilling)
ATP + EG10443-MONOMER <=> ADP + HIPA-P (rxn28672; gapfilling)
ALLO-THR => Glycine + Acetaldehyde (rxn28676; gapfilling)
Ni2+ + G7137-MONOMER <=> CPLX0-7618 (rxn28688; gapfilling)
Co2+ + G7137-MONOMER <=> CPLX0-7619 (rxn28689; gapfilling)
L-Fuculose1-phosphate + PD00444 <=> CPLX0-7650 (rxn28702; gapfilling)
Phosphate + CPLX0-2861 <=> CPLX0-7657 (rxn28703; gapfilling)
Zn2+ + EG11969-MONOMER <=> CPLX0-7677 (rxn28707; gapfilling)
Zn2+ + CPLX0-7679 <=> CPLX0-7680 (rxn28708; gapfilling)
Mn2+ + G6420-MONOMER <=> CPLX0-7701 (rxn28713; gapfilling)
Antimonite + EG12235-MONOMER <=> CPLX0-7739 (rxn28723; gapfilling)
2,4-Dinitrophenol + EG10603-MONOMER <=> CPLX0-7742 (rxn28724; gapfilling)
CCCP + EG10603-MONOMER <=> CPLX0-7743 (rxn28725; gapfilling)
4-5-dihydroxy-2-3-pentanedione + G6799-MONOMER <=> CPLX0-7749 (rxn28727; gapfilling)
CPLX0-7800 <=> YgjD degradation products (rxn28732; gapfilling)
MONOMER0-4170 <=> CHEY-MONOMER (rxn28745; gapfilling)
ethidium + EG12116-MONOMER <=> CPLX0-8055 (rxn28750; gapfilling)
EII + PD01896 <=> CPLX0-8059 (rxn28754; gapfilling)
Glycine + PD00339 <=> CPLX0-8060 (rxn28755; gapfilling)
Zn2+ + EG11320-MONOMER <=> CPLX0-8061 (rxn28756; gapfilling)
PD02233 + RCSB-MONOMER <=> PC00084 (rxn28765; gapfilling)
Ni2+ + G7594-MONOMER <=> CPLX0-8069 (rxn28781; gapfilling)
hypochlorite + CPLX0-7970 <=> CPLX0-8075 (rxn28791; gapfilling)
Molybdate + CPLX0-2541 <=> CPLX0-6 (rxn28792; gapfilling)
Lycopene => 7997-TETRA-CIS-LYCOPENE (rxn28810; gapfilling)
S-Adenosyl-L-methionine + 4',5,6,7-tetrahydroxyisoflavone => S-Adenosyl-homocysteine + H+ + 7-methoxy, 4',5,6,7-tetrahydroxyisoflavone (rxn28815; gapfilling)
S-Adenosyl-L-methionine + 4',5,6,7-tetrahydroxyisoflavone => S-Adenosyl-homocysteine + H+ + 6-methoxy, 4',5,6,7-tetrahydroxyisoflavone (rxn28817; gapfilling)
NADPH + O2 + H+ + 6-hydroxyflavone => H2O + NADP + 4',2,6,7-tetrahydroxyisoflavone (rxn28820; gapfilling)
14-Demethyllanosterol <=> 4-methylzymosterol (rxn28839; gapfilling)
ent-cassa-12,15-diene <=> ent-cassa-12,15-diene-3alpha-ol (rxn28863; gapfilling)
1-butanone, 4-(methylamino)-1-(3-pyridinyl)- <=> 3-succinoylpyridine (rxn28878; gapfilling)
NADH + H+ + Presqualene diphosphate => NAD + PPi + Supraene (rxn28880; gapfilling)
H2O + NAD-P-OR-NOP + l-delta1-pyrroline_5-carboxylate <=> L-Glutamate + H+ + NADH-P-OR-NOP (rxn28900; gapfilling)
S-Adenosyl-homocysteine + H+ + 2-methoxy-6-(all-trans-nonaprenyl)phenol => S-Adenosyl-L-methionine + 2-nonaprenyl-6-hydroxyphenol (rxn28906; gapfilling)
GSH <=> Cys-Gly + 5-Oxoproline (rxn28948; gapfilling)
H2O + Lysophosphatidates <=> Phosphate + Monoacylglycerols (rxn28963; gapfilling)
8-methoxypsoralen <=> 5-hydroxy-8-methoxypsoralen (rxn28964; gapfilling)
ATP + THIS-MONOMER <=> PPi + THIS-COAMP-MONOMER (rxn29007; gapfilling)
O2 + 4 Sulfhydryls <=> 2 H2O + 2 R'C(R)S-S(R)CR' (rxn29009; gapfilling)
TRANS-D2-DECENOYL-ACP <=> CIS-DELTA3-DECENOYL-ACP (rxn29017; gapfilling)
ATP <=> PPi + tRNAs-with-CCA (rxn29928; gapfilling)
URIDYLYL-PII <=> UMP + [Protein-PII] (rxn29944; gapfilling)
ADP-D-glycero-D-manno-heptose => ADP-L-glycero-D-manno-heptose (rxn29988; gapfilling)
H2O + ATP + H+ => NH3 + ITP (rxn29995; gapfilling)
H2O + H+ + Deoxyadenosine => NH3 + Deoxyinosine (rxn30004; gapfilling)
H2O + H+ + 2,3-Diaminopropionate => 2 NH3 + Pyruvate (rxn30005; gapfilling)
H2O + D-Glycero-D-manno-heptose 1,7-bisphosphate => Phosphate + 2 H+ + D-glycero-alpha-D-manno-Heptose 1-phosphate (rxn30028; gapfilling)
H2O + 4 Porphobilinogen => 4 NH3 + Hydroxymethylbilane (rxn30032; gapfilling)
Pyruvate + 2,3-Dihydro-2,3-dihydroxybenzoate => H2O + Isochorismate (rxn30034; gapfilling)
ATP + NH3 + Deamido-NAD => NAD + PPi + AMP + H+ (rxn30039; gapfilling)
ADP + D-Tagatose 1,6-biphosphate => ATP + H+ + D-Tagatose 6-phosphate (rxn30050; gapfilling)
Phosphate + 4-(1-D-Ribitylamino)-5-aminouracil => H2O + 5-Amino-6--5-phosphoribitylaminouracil (rxn30054; gapfilling)
2 H2O + 2 H+ + N2-Succinyl-L-arginine => CO2 + 2 NH3 + N2-Succinyl-L-ornithine (rxn30059; gapfilling)
H+ + UMP + 2,3-Bis(3-hydroxytetradecanoyl)-beta-D-glucosaminyl 1-phosphate => H2O + UDP-2,3-bis(3-hydroxytetradecanoyl)glucosamine (rxn30070; gapfilling)
H2O => Glycerol-3-phosphate + Choline (rxn30131; gapfilling)
H2O + Phosphatidylinositol-4,5-bisphosphate <=> Ins(1,4,5)P3 + 12dgr_BS (rxn30185; gapfilling)
NADPH + O2 + H+ <=> H2O + NADP + Ceramide II (rxn30195; gapfilling)
H2O + CMP => Cytidine + alpha-D-Ribose 5-phosphate (rxn30205; gapfilling)
H2O + L-ala-L-asp => L-Alanine + L-Aspartate (rxn30237; gapfilling)
H2O + L-ala-gly => Glycine + L-Alanine (rxn30238; gapfilling)
H2O + L-ala-L-his => L-Alanine + L-Histidine (rxn30239; gapfilling)
H2O + L-ala-L-leu => L-Alanine + L-Leucine (rxn30240; gapfilling)
H2O + L-ala-L-gln => L-Alanine + L-Glutamine (rxn30241; gapfilling)
H2O + L-ala-L-thr => L-Alanine + L-Threonine (rxn30242; gapfilling)
H2O + gly-L-gly => L-Glutamate + Glycine (rxn30243; gapfilling)
H2O + gly-L-met => Glycine + L-Methionine (rxn30244; gapfilling)
H2O + gly-L-asn => Glycine + L-Asparagine (rxn30245; gapfilling)
H2O + gly-L-gln => Glycine + L-Glutamine (rxn30246; gapfilling)
H2O + L-met-L-ala => L-Alanine + L-Methionine (rxn30247; gapfilling)
(nothing) => 5'-deoxyribose (rxn30283; gapfilling)
(nothing) => Aminoacetaldehyde (rxn30284; gapfilling)
4-hydroxy-5-methyl-3-2H-furanone <=> (nothing) (rxn30285; gapfilling)
(nothing) => Oxamate (rxn30286; gapfilling)
H2O + Acetamide => NH3 + Acetate (rxn30303; gapfilling)
ATP + NH3 + Undecaprenyl-diphospho-N-acetylmuramoyl-(N-acetylglucosamine)-L-alanyl-gamma-D-glutamyl-L-lysyl-D-alanyl-D-alanine => ADP + Phosphate + H+ + Undecaprenyl-diphospho-N-acetylmuramoyl-(N-acetylglucosamine)-L-alanyl-D-isoglutaminyl-L-lysyl-D-alanyl-D-alanine (rxn30313; gapfilling)
H2O + NAD + Glycine <=> NADH + NH3 + Glyoxalate + H+ (rxn30314; gapfilling)
(R)-2-Methyl-3-oxopropanoyl-CoA => H+ + Succinyl-CoA (rxn30316; gapfilling)
H2O + O-Succinyl-L-homoserine => NH3 + Succinate + H+ + 2-Oxobutyrate (rxn30320; gapfilling)
H2O + H+ + 2-Phenylacetamide <=> NH3 + PACT (rxn30348; gapfilling)
H2O + Indole-3-acetamide => NH3 + Indoleacetate (rxn30349; gapfilling)
H2O + AMP + H+ => NH3 + IMP (rxn30350; gapfilling)
ala-L-glu-L <=> ala-L-glu-D (rxn30454; gapfilling)
NADH + H+ + CDP-4-dehydro-3,6-dideoxy-D-glucose <=> NAD + CDP-abequose (rxn30463; gapfilling)
H2O + chitobiose-6-phosphate => N-Acetyl-D-glucosamine + N-Acetyl-D-glucosamine 6-phosphate (rxn30466; gapfilling)
O2 + 4 H+ + 4 Copper +1 <=> 2 H2O + 4 Cu2+ (rxn30472; gapfilling)
H2O + L-Ala-?-D-Glu-diaminopimelate => meso-2,6-Diaminopimelate + ala-L-glu-D (rxn30494; gapfilling)
H2O + ACP <=> 2 H+ + Phosphopantetheine + apoprotein [acyl carrier protein] (rxn30542; gapfilling)
ATP + Undecaprenol => ADP + H+ + di-trans,poly-cis-Undecaprenyl phosphate (rxn30545; gapfilling)
H2O + NAD + L-Valine <=> NADH + NH3 + H+ + 3-Methyl-2-oxobutanoate (rxn30554; gapfilling)
NAD + BETA-HYDROXY-4BETA-METHYL-5ALPHA-CHOLEST => NADH + CO2 + 4alpha-Methyl-5alpha-cholest-7-en-3-one (rxn30555; gapfilling)
NADP + BETA-HYDROXY-4BETA-METHYL-5ALPHA-CHOLEST => NADPH + CO2 + 4alpha-Methyl-5alpha-cholest-7-en-3-one (rxn30556; gapfilling)
NADPH + O2 + N,N-Dimethylaniline <=> NADP + N,N-Dimethylaniline N-oxide (rxn30560; gapfilling)
NAD + Saccharopine => NADH + 2-Oxoglutarate + L-Lysine (rxn30566; gapfilling)
NADP + Saccharopine => NADPH + 2-Oxoglutarate + L-Lysine (rxn30567; gapfilling)
NAD + Saccharopine => NADH + L-Glutamate + Allysine (rxn30568; gapfilling)
H2O + O2 + Prenyl-L-cysteine => H2O2 + L-Cysteine + 3-Methylbut-2-enal (rxn30569; gapfilling)
H2O + D-Fructose 2,6-bisphosphate => Phosphate + beta-D-Fructose 6-phosphate (rxn30582; gapfilling)
H2O + 1-Aminocyclopropane-1-carboxylate => NH3 + 2-Oxobutyrate (rxn30589; gapfilling)
NADPH + H+ + ALCTT <=> NADP + DIOH-ISOVALERATE (rxn30594; gapfilling)
H2O + H+ + Deoxyadenosine => NH3 + Deoxyinosine (rxn30597; gapfilling)
H2O + S-Adenosyl-homocysteine => Homocysteine + Adenosine (rxn30600; gapfilling)
H2O + AMP + H+ => NH3 + IMP (rxn30610; gapfilling)
H2O + AMP => Phosphate + Adenosine (rxn30611; gapfilling)
ATP => 2 Phosphate + AMP (rxn30614; gapfilling)
CO2 => H2CO3 (rxn30625; gapfilling)
H2O + dTDP-4-oxo-6-deoxy-D-glucose => dTDPglucose (rxn30661; gapfilling)
H2O + Formamide => NH3 + Formate (rxn30669; gapfilling)
Fumarylacetoacetate => Fumarate + Acetoacetate (rxn30672; gapfilling)
H2O + 2-Phosphoglycolate => Phosphate + Glycolate (rxn30689; gapfilling)
NAD + L-Histidinal => NADH + L-Histidine (rxn30696; gapfilling)
H2O + H+ + L-histidinol-phosphate => Phosphate + L-Histidinol (rxn30698; gapfilling)
Phosphoribosyl-ATP => PPi + Phosphoribosyl-AMP (rxn30699; gapfilling)
H2O + imidazole acetol-phosphate => D-erythro-imidazol-glycerol-phosphate (rxn30708; gapfilling)
UDP-2,3-bis(3-hydroxytetradecanoyl)glucosamine => UMP + Lipid X (rxn30726; gapfilling)
H2O + 5-10-Methenyltetrahydrofolate => H+ + 10-Formyltetrahydrofolate (rxn30730; gapfilling)
H2O + NADP => NAD + Phosphate (rxn30737; gapfilling)
H2O + 4 Porphobilinogen => 4 NH3 + Hydroxymethylbilane (rxn30743; gapfilling)
Porphobilinogen => 2 5-Aminolevulinate (rxn30749; gapfilling)
H2O + Vinyl cyanide => Acrylamide (rxn30759; gapfilling)
H2O + Acrylamide => NH3 + Acrylate (rxn30760; gapfilling)
H2O + 3-cyanopyridine => E-pyridine-3-aldoxime (rxn30761; gapfilling)
H2O + 5-Amino-6--5-phosphoribitylaminouracil => Phosphate + 4--1-D-Ribitylamino-5-aminouracil (rxn30766; gapfilling)
H2O + O2 + Tryptamine => NH3 + H2O2 + Indoleacetaldehyde (rxn30785; gapfilling)
NADPH + O2 + Tryptamine => H2O + NADP + N-Hydroxyl-tryptamine (rxn30789; gapfilling)
2 NADPH + delta8,14 -Sterol => 2 NADP + 4alpha-Methylfecosterol (rxn30821; gapfilling)
NADPH + O2 + 5alpha-Campestan-3-one => NADP + 22alpha-Hydroxy-5alpha-campestan-3-one (rxn30824; gapfilling)
Isopentenyl-ATP => Phosphate + Isopentenyl-ADP (rxn30831; gapfilling)
NADPH + O2 + Mg-Protoporphyrin IX 13-monomethyl ester => NADP + 13(1)-Hydroxy-Mg-protoporphyrin IX 13-monomethyl ester (rxn30853; gapfilling)
5-10-Methenyltetrahydrofolate => 5-Formyltetrahydrofolate (rxn30866; gapfilling)
H2O + O2 + Spermine => H2O2 + 1,3-Propanediamine + 1-(3-aminopropyl)-4-aminobutanal (rxn30872; gapfilling)
H2O + Inositol 1,2,3,5,6-pentakisphosphate => Phosphate + 1D-myo-inositol (1,2,5,6) tetrakisphosphate (rxn30887; gapfilling)
H2O + Inositol 1,2,3,5,6-pentakisphosphate => Phosphate + 1D-myo-inositol (1,2,3,6) tetrakisphosphate (rxn30892; gapfilling)
H2O + Inositol 1,2,3,5,6-pentakisphosphate => Phosphate + 1D-myo-inositol (1,2,3,4) tetrakisphosphate (rxn30899; gapfilling)
NADPH + O2 + Kaurenal => H2O + NADP + Kaurenic acid (rxn30904; gapfilling)
H2O + NADPH => NADH + Phosphate (rxn30922; gapfilling)
O2 + 6-Deoxocathasterone => 6-Deoxoteasterone (rxn30926; gapfilling)
NADPH + O2 + cholestanol => NADP + (22alpha)-hydroxy-cholestanol (rxn30934; gapfilling)
O2 + 1-Naphthaldehyde => H2O2 + 1-Naphthoic acid (rxn30944; gapfilling)

These steps belong to the pathway Other reactions. (part 8 of 37)